# UMP biosynthesis (PWY-5686)

Organism: Pseudomonas aeruginosa PAO1
Source: PAMDB

## Proteins
Carbamoyl-phosphate synthase small chain (carA, PA4758); Carbamoyl-phosphate synthase large chain (carB, PA4756); dihydroorotase (pyrQ, PA5541); Dihydroorotase (pyrC, PA3527); Orotidine 5'-phosphate decarboxylase (pyrF, PA2876); Aspartate carbamoyltransferase catalytic chain (pyrB, PA0402); Orotate phosphoribosyltransferase (pyrE, PA5331)

## Metabolites
Hydrogen ion; Water; ATP; ADP; phosphate; diphosphate; Carbon dioxide; Hydrogen carbonate; orotate; carbamoyl-phosphate; L-aspartate; (S)-dihydroorotate; L-glutamate; L-Glutamine; N-carbamoyl-L-aspartate; 5-phospho-α-D-ribose 1-diphosphate; UMP; orotidine 5'-phosphate